The Lactocin S (Lactocin S) Family (TC 1.C.23)
==============================================

Transporter Classification Database family. Class 1: Channels/Pores; subclass 1.C: Pore-Forming Toxins (Proteins and Peptides). 4 transport systems.

1.C.23.1.1  Class I lantibiotic bacteriocin Lactocin S Gram-positive bacteria Lactocin S of Lactobacillus sake L45
Substrates: water, molecule, polyelectrolyte macromolecule
Protein: lasA (P23826) - Bacteriocin lactocin-S - Latilactobacillus sakei L45 (Lactobacillus sakei) - Secreted
PMIDs: 7961627, 1872611

1.C.23.1.2  Uncharacterized protein of 122 aas
Example: UP of Leuconostoc
Protein: WP_071952073.1 - MULTISPECIES: hypothetical protein - Leuconostoc

1.C.23.1.3  Uncharacterized protein of 140 aas
Example: UP of Weissella cibaria
Protein: AWF95706.1 - hypothetical protein B6254_1302 - Weissella cibaria

1.C.23.1.4  Uncharacterized protein of 198 aas
Example: UP of Hyphomonas sp.
Protein: MAL46781.1 - hypothetical protein CME98_22635 - Hyphomonas sp.